MNXR137243: Acyl-coenzyme A oxidase

Reaction: trans-delta2-octaenoyl-CoA + H2O = 3-hydroxyoctanoyl-CoA
Not balanced or not checked.
Compounds:
- trans-delta2-octaenoyl-CoA (MNXM13139; seedM:cpd16852)
- H2O (WATER; mnx:WATER), H2O, charge 0, SMILES [H]O[H]
- 3-hydroxyoctanoyl-CoA (MNXM162800; chebi:86040), C29H46N7O18P3S, charge -4, SMILES CCCCCC(O)CC(=O)SCCNC(=O)CCNC(=O)[C@H](O)C(C)(C)COP(=O)([O-])OP(=O)([O-])OC[C@H]1O[C@@H](N2C=NC3=C2N=CN=C3N)[C@H](O)[C@@H]1OP(=O)([O-])[O-]

The same reaction in each source database:
- ModelSEED rxn12962 (Acyl-coenzyme A oxidase; FOX1_6): H2O + trans-delta2-octaenoyl-CoA = 2 H+ + 3-hydroxyoctanoyl-CoA
